Pathway figure: Signalling pathways mediated by vGPCR
Paper: The malignant potential of HIV-associated Kaposi sarcoma. Neil H Wood, et al. Cancer Cell Int. 2008;8:14-14. PMC2633277, F1

Caption: The signalling pathways mediated by vGPCR. Constitutive active vGPCR promotes the transcription of inflammatory cytokines and cell transformation. vGPCR through the Rac-NF-κB pathway promotes production of proinflammatory cytokines that in turn leads to recruitment and transformation of neighbouring cells by a paracrine mechanism. The pathway indicated by the red arrows show the activation of the P38 signalling pathway with the consequent increase in VEGF and bFGF production and secretion. The pathway indicated by the blue arrows shows the inactivation of pro-apoptotic genes (PAGI) and the activation of survival genes (SGEA). The green arrow shows activation of Akt/PKB by vGPCR-induced VEGF leading to cell survival.
